Pathway figure: Can we safely target the WNT pathway?
Paper: Can we safely target the WNT pathway?. Michael Kahn. Nat Rev Drug Discov. ;13(7):513-532. PMC4426976, F2
Text mining of the figure suggests these Homo sapiens genes: LRP6, LRP5, RNF43, ZNRF3, LGR4, LGR5, CTNNB1

Caption: This figure shows the dichotomous roles of WNT signalling in the expansion and maintenance of potency in stem cells, as well as in the initiation of differentiation and lineage commitment. Frizzled and low-density lipoprotein receptor-related proteins (LRPs) on the surface of stem cells bind WNTs to regulate the nuclear translocation of β-catenin and activation of its transcriptional role in stem cell gene expression via recruitment of the kynurenine aminotransferase 3 (KAT3) co-activators CREB-binding protein (CBP) or E1A-associated protein p300 (part a). Enzymatic interaction of the transmembrane E3 ligases RING finger protein 43 (RNF43) and zinc/RING finger protein 3 (ZNRF3) can — through a negative feedback loop — lead to abrogation of WNT signalling via endocytosis of the Frizzled–LRP complex (part b). However, when R-spondin is present (as in part a) and recruited to leucine-rich repeat-containing G protein-coupled receptor 4 (LGR4) and LGR5, RNF43 and ZNRF3 interact with R-spondin, resulting in membrane clearance of the complex and the potentiation of WNT signalling. WNT signalling is important for proliferation and maintenance of potency as well as the differentiation of stem cells.
